S-adenosyl-L-methionine:catechol O-methyltransferase
KEGG reaction R04881

[Equation]
S-Adenosyl-L-methionine + 3,4-Dihydroxyphenylethyleneglycol <=> S-Adenosyl-L-homocysteine + 3-Methoxy-4-hydroxyphenylethyleneglycol

[Compounds]
S-Adenosyl-L-methionine (C00019, C15H22N6O5S)
S-Adenosyl-L-homocysteine (C00021, C14H20N6O5S)
3,4-Dihydroxyphenylethyleneglycol (C05576, C8H10O4)
3-Methoxy-4-hydroxyphenylethyleneglycol (C05594, C9H12O4)

[Substrate-product pairs]
S-Adenosyl-L-methionine / S-Adenosyl-L-homocysteine (RC00003)
3,4-Dihydroxyphenylethyleneglycol / 3-Methoxy-4-hydroxyphenylethyleneglycol (RC00392)

[Pathways]
Tyrosine metabolism (map00350)
Metabolic pathways (map01100)

[Enzymes]
catechol O-methyltransferase (EC 2.1.1.6)

[Orthologs]
catechol O-methyltransferase (COMT, TOMT, K00545): human TOMT, COMT, LRTOMT
